Perilipin-3 (gene PLIN3, UniProt O60664, HMDBP01751, locus 19p13.3); also called 47 kDa MPR-binding protein, 47 kDa mannose 6-phosphate receptor-binding protein, Cargo selection protein TIP47, Mannose-6-phosphate receptor-binding protein 1, PP17, Placental protein 17

Organism: Homo sapiens
Type: enzyme
Location: Cytoplasm; Peripheral membrane protein; Endosome membrane; Cytoplasmic side (Potential); Lipid droplet (Potential)
General function: Involved in protein binding
Specific function: Required for the transport of mannose 6-phosphate receptors (MPR) from endosomes to the trans-Golgi network
Domains: Perilipin (PF03036)

Associated metabolites
Mannose 6-phosphate

References
PMID 14702039, PMID 15489334, PMID 19608861, PMID 18669648, PMID 19413330, PMID 6856484, PMID 9590177, PMID 9874244, PMID 10393528, PMID 15545278